MNXR111501: 7-methylxanthosine ribohydrolase

Reaction: D-ribose + H(+) + 7-methylxanthine = 7-methylxanthosine + H2O
Mass and charge balanced.
Compounds:
- D-ribose (MNXM1108051; chebi:47013), C5H10O5, charge 0, SMILES OC[C@H]1OC(O)[C@H](O)[C@@H]1O
- H(+) (MNXM1; mnx:PROTON), H, charge 1, SMILES [H+]
- 7-methylxanthine (MNXM628; chebi:48991), C6H6N4O2, charge 0, SMILES CN1C=NC2=C1C(=O)NC(=O)N2
- 7-methylxanthosine (MNXM2341; chebi:49310), C11H15N4O6, charge 1, SMILES C[N+]1=CN([C@@H]2O[C@H](CO)[C@@H](O)[C@H]2O)C2=C1C(=O)NC(=O)N2
- H2O (WATER; mnx:WATER), H2O, charge 0, SMILES [H]O[H]
EC numbers: 3.2.2.25 (N-methyl nucleosidase)

The same reaction in each source database:
- KEGG R07918 (7-methylxanthosine ribohydrolase): 7-Methylxanthosine + H2O <=> 7-Methylxanthine + D-Ribose
- MetaCyc RXN-7597: 7-methylxanthosine + H2O => D-ribofuranose + 7-methylxanthine + H+
- Rhea 10880: 7-methylxanthosine + H2O = 7-methylxanthine + D-ribose + H(+)
- ModelSEED rxn07708 (7-methylxanthosine ribohydrolase; R07918): H2O + 7-Methylxanthosine = H+ + D-Ribose + 7-Methylxanthine
